EC 2.1.1.221: tRNA (guanine9-N1)-methyltransferase (BRENDA) (part 2 of 2)
Reaction: S-adenosyl-L-methionine + guanine9 in tRNA = S-adenosyl-L-homocysteine + N1-methylguanine9 in tRNA

Temperature optimum:
- 30 °C (assay at); Saccharomyces cerevisiae, Homo sapiens [Jackman 2003, Kempenaers 2010, Swinehart 2013, Krishnamohan 2017]
- 40-50 °C (assay at, with Saccharomyces cervisiae tRNA and Thermococcus kodakarensis tRNA, respectively); Thermococcus kodakarensis [Krishnamohan 2019]
- 50 °C (assay at); Thermococcus kodakarensis [Kempenaers 2010]

Crystal structure:
- crystal structure PDB ID 4FMW; Homo sapiens [Oerum 2017]
- purified enzyme free or in complex with S-adenosyl-L-homocysteine, X-ray diffraction structure determination and analysis at 2.0-2.5 A resolution, molecular replacement; Schizosaccharomyces pombe [Shao 2014]
- purified enzyme in complex with S-adenosyl-L-homocysteine, X-ray diffraction structure determination and analysis at 1.8 A resolution, molecular replacement; Saccharomyces cerevisiae [Shao 2014]

Cloning:
- expression in Escherichia coli; Thermococcus kodakarensis, Saccharomyces cerevisiae [Kempenaers 2010]
- gene TK0422, sequence comparisons, recombinant expression of N-terminally His6-tagged protein in Escherichia coli; Thermococcus kodakarensis [Krishnamohan 2019]
- gene Trm10, recombinant expression of His-tagged wild-type and mutant enzymes in Escherichia coli; Saccharomyces cerevisiae [Krishnamohan 2017]
- gene trm10, recombinant expression of N-terminally His6-tagged enzyme in Escherichia coli; Saccharomyces cerevisiae, Homo sapiens [Swinehart 2013]
- gene TRMT10A or RG9MTD2, genotyping; Homo sapiens [Igoillo-Esteve 2013]
- gene TrmT10A, recombinant expression of His-tagged enzyme in Escherichia coli; Homo sapiens [Krishnamohan 2017]
- overexpression in Escherichia coli; Saccharomyces cerevisiae [Jackman 2003]
- recombinant expression of N-terminally His-tagged enzyme Trm10 in Escherichia coli strain BL21/Gold(DE3); Saccharomyces cerevisiae [Shao 2014]
- recombinant expression of N-terminally His-tagged enzyme Trm10 in Escherichia coli strain BL21/Gold(DE3), selenomethionine-labeled spTrm10_74 (residues 74-281) is expressed in Escherichia coli strain B834, recombinant wild-type and mutant Q226A TrmT10C (residues 40-403) is coexpressed with His-tagged protein SDR5C1; Schizosaccharomyces pombe [Shao 2014]

Purification:
- recombinant enzyme; Saccharomyces cerevisiae [Jackman 2003]
- recombinant His-tagged enzyme from Escherichia coli by nickel affinity chromatography and dialysis, to 75-90% purity; Homo sapiens [Krishnamohan 2017]
- recombinant His-tagged wild-type and mutant enzymes from Escherichia coli by nickel affinity chromatography and dialysis, to 75-90% purity; Saccharomyces cerevisiae [Krishnamohan 2017]
- recombinant N-terminally His-tagged enzyme Trm10 from Escherichia coli strain BL21/Gold(DE3) by nickel affinity chromatography, gel filtration, and anion exchange chromatography, followed by dialysis; Saccharomyces cerevisiae [Shao 2014]
- recombinant N-terminally His-tagged enzyme Trm10 from Escherichia coli strain BL21/Gold(DE3) by nickel affinity chromatography, gel filtration, and anion exchange chromatography, followed by dialysis. Purification of the recombinant TrmT10C-SDR5C1 wild-type and mutant complexes by nickel affinity chromatography; Schizosaccharomyces pombe [Shao 2014]
- recombinant N-terminally His6-tagged enzyme from Escherichia coli by nickel affinity chromatography; Saccharomyces cerevisiae, Homo sapiens [Swinehart 2013]
- recombinant N-terminally His6-tagged protein from Escherichia coli by nickel affinity chromatography and dialysis; Thermococcus kodakarensis [Krishnamohan 2019]

Names used:
- see also EC 2.1.1.218; Thermococcus kodakarensis, Homo sapiens [Oerum 2017, Krishnamohan 2019]
- hTRMT10A; Homo sapiens [Krishnamohan 2017, Howell 2019]
- m1G9 methyltransferase; Saccharomyces cerevisiae, Homo sapiens [Swinehart 2013]
- m1G9 MTase; Saccharomyces cerevisiae, Schizosaccharomyces pombe, Homo sapiens [Oerum 2017]
- m1R9-specific TkTrm10; Thermococcus kodakarensis [Krishnamohan 2019]
- ScTrm10; Saccharomyces cerevisiae [Krishnamohan 2017]
- SPOUT MTase; Thermococcus kodakarensis, Saccharomyces cerevisiae, Homo sapiens [Oerum 2017]
- TK0422p; Thermococcus kodakarensis [Kempenaers 2010]
- TkTrm10; Thermococcus kodakarensis [Krishnamohan 2019]
- Trm10; Saccharomyces cerevisiae, Schizosaccharomyces pombe, Homo sapiens, Thermococcus kodakarensis [Shao 2014, Swinehart 2013, Oerum 2017, Krishnamohan 2017]
- Trm10p (ambiguous); Thermococcus kodakarensis [Kempenaers 2010]
- TRMT10A; Homo sapiens, Saccharomyces cerevisiae [Igoillo-Esteve 2013, Oerum 2017, Howell 2019]
- Trmt10C; Homo sapiens [Oerum 2017]
- tRNA (guanine-N(1)-)-methyltransferase; Saccharomyces cerevisiae [Jackman 2003]
- tRNA m1G9 methyltransferase; Saccharomyces cerevisiae, Schizosaccharomyces pombe, Homo sapiens [Jackman 2003, Shao 2014, Howell 2019]
- tRNA m1G9 MTase; Saccharomyces cerevisiae, Schizosaccharomyces pombe [Shao 2014]
- tRNA m1G9 SPOUT methyltransferase; Saccharomyces cerevisiae, Homo sapiens [Krishnamohan 2017]
- tRNA m1R9 methyltransferase; Homo sapiens [Howell 2019]
- tRNA(m1G9/m1A9)-methyltransferase; Thermococcus kodakarensis [Kempenaers 2010]
- tRNA(m1G9/m1A9)MTase; Thermococcus kodakarensis [Kempenaers 2010]

References:
[Jackman 2003] Jackman, J.E.; Montange, R.K.; Malik, H.S.; Phizicky, E.M. Identification of the yeast gene encoding the tRNA m1G methyltransferase responsible for modification at position 9 (2003), RNA, 9, 574-585.
[Kempenaers 2010] Kempenaers, M.; Roovers, M.; Oudjama, Y.; Tkaczuk, K.L.; Bujnicki, J.M.; Droogmans, L. New archaeal methyltransferases forming 1-methyladenosine or 1-methyladenosine and 1-methylguanosine at position 9 of tRNA (2010), Nucleic Acids Res., 38, 6533-6543.
[Shao 2014] Shao, Z.; Yan, W.; Peng, J.; Zuo, X.; Zou, Y.; Li, F.; Gong, D.; Ma, R.; Wu, J.; Shi, Y.; Zhang, Z.; Teng, M.; Li, X.; Gong, Q. Crystal structure of tRNA m1G9 methyltransferase Trm10: insight into the catalytic mechanism and recognition of tRNA substrate (2014), Nucleic Acids Res., 42, 509-525.
[Igoillo-Esteve 2013] Igoillo-Esteve, M.; Genin, A.; Lambert, N.; Desir, J.; Pirson, I.; Abdulkarim, B.; Simonis, N.; Drielsma, A.; Marselli, L.; Marchetti, P.; Vanderhaeghen, P.; Eizirik, D.; Wuyts, W.; Julier, C.; Chakera, A.; Ellard, S.; Hattersley, A.; Abramowicz, M.; Cno tRNA methyltransferase homolog gene TRMT10A mutation in young onset diabetes and primary microcephaly in humans (2013), PLoS Genet., 9, e1003888.
[Swinehart 2013] Swinehart, W.E.; Henderson, J.C.; Jackman, J.E. Unexpected expansion of tRNA substrate recognition by the yeast m1G9 methyltransferase Trm10 (2013), RNA, 19, 1137-1146.
[Oerum 2017] Oerum, S.; Degut, C.; Barraud, P.; Tisne, C. m1A Post-transcriptional modification in tRNAs (2017), Biomolecules, 7, 20 .
[Krishnamohan 2019] Krishnamohan, A.; Dodbele, S.; Jackman, J. Insights into catalytic and tRNA recognition mechanism of the dual-specific tRNA methyltransferase from Thermococcus kodakarensis (2019), Genes (Basel), 10, 100 .
[Krishnamohan 2017] Krishnamohan, A.; Jackman, J.E. Mechanistic features of the atypical tRNA m1G9 SPOUT methyltransferase, Trm10 (2017), Nucleic Acids Res., 45, 9019-9029 .
[Howell 2019] Howell, N.; Jora, M.; Jepson, B.; Limbach, P.; Jackman, J. Distinct substrate specificities of the human tRNA methyltransferases TRMT10A and TRMT10B (2019), RNA, 25, 1366-1376 .